MNXR167793: reaction in the MetaNetX namespace

Reaction: dodecanedioyl-CoA (MNXM1092904) + acetyl-CoA (MNXM1104266) = 3-oxotetradecanedioyl-CoA (MNXM146938) + CoA (MNXM727276)
Mass and charge balanced.

The same reaction in each source database:
- Rhea 40347: 3-oxotetradecanedioyl-CoA + CoA = dodecanedioyl-CoA + acetyl-CoA
